L-Arabinose utilization (SEED subsystem)

A scenario is the conversion of a defined substrate into a defined product. Each reaction list is pooled over the scenarios named above it and their alternative paths, so a single conversion may use only some of its reactions.

Scenarios: Arabinose to Oxoglutarate; Arabinose to Xylulose5P
  NAD + L-Arabinose <=> NADH + H+ + L-Arabinono-1,4-lactone (EC 1.1.1.46)
  H2O + L-Arabinono-1,4-lactone => H+ + L-Arabinonate (EC 3.1.1.15)
  L-Arabinonate => H2O + 2-Dehydro-3-deoxy-D-pentonate (EC 4.2.1.25)
  L-Arabinose <=> L-Ribulose (EC 5.3.1.4)
  ATP + L-Ribulose <=> ADP + H+ + L-ribulose-5-phosphate (EC 2.7.1.16)
  L-ribulose-5-phosphate <=> D-Xylulose5-phosphate (EC 5.1.3.4)
  2-dehydro-3-deoxy-L-arabinonate => H2O + 2,5-Dioxopentanoate (EC 4.2.1.141, 4.2.1.43)
  H2O + NADP + 2,5-Dioxopentanoate => NADPH + 2-Oxoglutarate + 2 H+ (EC 1.2.1.26, 1.2.1.3)